ochratoxin A
Salmo salar, Comparative Toxicogenomics Database, MeSH C025589

Ochratoxin A results in increased expression of mRNA:
- IFNG, MKI67 (PMID 30179646)

Ochratoxin A results in decreased secretion of protein:
- ALB (PMID 30179646)

Effects on cell and tissue processes:
- ochratoxin A results in decreased homeostasis of number of cells, in Blood (PMID 30179646)
- ochratoxin A results in decreased multicellular organismal homeostasis, in Blood (PMID 30179646)
- ochratoxin A results in increased negative regulation of alkaline phosphatase activity, in Blood (PMID 30179646)
- ochratoxin A results in increased negative regulation of bile acid secretion, in Blood (PMID 30179646)
- ochratoxin A results in decreased triglyceride homeostasis, in Blood (PMID 30179646)
- [ochratoxin A results in decreased triglyceride homeostasis] which results in decreased abundance of Triglycerides, in Blood (PMID 30179646)
